Possible Homo sapiens genes, matched automatically to the figure's text: CAD, UMPS, CDA, C3, C2, DHODH
Possible Mus musculus genes, matched automatically to the figure's text: Cad, Umps, Cda, C3, C2, H20, ci, Dhodh

Caption: The pyrimidine metabolism in cells In mammal, pyrimidine synthesis is composed of de novo pathway and salvage pathway. The de novo synthesis pathway initiated with the generation from glutamine to dihydroorotate catalyzed by trifunctional enzyme CAD including carbamoyl-phosphate synthetase, aspartate transcarbamylase, and dihydroorotase. The mitochondrial inner membrane protein DHODH oxidizes dihydroorotase to orotate accompanied by the respiratory chain transmission. Orotate is subsequently phosphorylated and produced to UMP by bifunctional enzyme UMPs. As for pyrimidine salvage synthesis pathway, cells obtained extracellular uridine and cytidine mainly through two nucleosides transporter families, SLC28A as well as SLC29A. Subsequently, uridine and cytidine are converted to UMP and CTP, respectively.
Paper: Targeting Pyrimidine Metabolism in the Era of Precision Cancer Medicine. Wanyan Wang, et al. Front Oncol. 2021;11:684961. PMC8194085, F1
Pathway figure: Targeting Pyrimidine Metabolism in the Era of Precision Cancer Medicine
